(8S,15S)-dihydroperoxy-(5Z,9E,11Z,13E)-eicosatetraenoate (cpd37442) in ModelSEED biochemistry

formula C20H31O6, charge -1; SMILES CCCCC[C@@H](/C=C/C=C\C=C\[C@H](C/C=C\CCCC(=O)[O-])OO)OO; InChIKey CXDIKCDVBUPCCG-HCCKYKKOSA-M

Synonyms: (5Z,8S,9E,11Z,13E,15S)-8,15-bis(hydroperoxy)eicosatetraenoate; (5Z,8S,9E,11Z,13E,15S)-8,15-bis(hydroperoxy)icosa-5,9,11,13-tetraenoate; (5Z,8S,9E,11Z,13E,15S)-8,15-bis(hydroperoxy)icosatetraenoate; (8S,15S)-DiHPETE(1-); (8S,15S)-dihydroperoxy-(5Z,9E,11Z,13E)-icosatetraenoate

ChEBI 133899

Formed in:
- 2 O2 + Arachidonate => (8S,15S)-dihydroperoxy-(5Z,9E,11Z,13E)-eicosatetraenoate (rxn53044)
- O2 + 8(S)-HPETE => (8S,15S)-dihydroperoxy-(5Z,9E,11Z,13E)-eicosatetraenoate (rxn53046)
- O2 + 15(S)-HPETE => (8S,15S)-dihydroperoxy-(5Z,9E,11Z,13E)-eicosatetraenoate (rxn53054)
Consumed in:
- 4 H+ + 2 Donor-H2 + (8S,15S)-dihydroperoxy-(5Z,9E,11Z,13E)-eicosatetraenoate <=> 2 H2O + 2 Sulfur-Acceptors + (8S,15S)-dihydroxy-(5Z,9E,11Z,13E)-eicosatetraenoate (rxn53079)